A mathematical model (Homo sapiens)

Compartments: compartment_ (size 1)

Species
- fibril fraction: symbol f; initial 0; UniProt P01258 CALCA. This species indicates the fraction of human calcitonin in the system.

Reactions
1. R1: (nothing) => fibril fraction
   rate = compartment_ * Constant_flux__reversible(k1)
2. R2: (nothing) => fibril fraction
   rate = compartment_ * Function_for_R2(a, f, k2)
3. R3: fibril fraction => (nothing)
   rate = compartment_ * Function_for_R3(f, k1)
4. R4: fibril fraction => (nothing)
   rate = compartment_ * Function_for_R4(a, f, k2)

Functions
- Constant_flux__reversible(v) = v
- Function_for_R2(a, f, k2) = k2 * a * f
- Function_for_R3(f, k1) = k1 * f
- Function_for_R4(a, f, k2) = k2 * a * f * f

Parameters
k1 = 2.79e-06; k2 = 2.29; a = 5.85e-05

This is Kamihira2000 (BioModels BIOMD0000000614).

Organism: Homo sapiens
Publication: PMID 10850796
Annotated as: GO:1902903

Kamihira2000 - calcitonin fibrillation kinetics
This model studies the kinetics of human calcitonin fibrillation described as a two-step process. Empirical data is used to determine the parameter values. Results show that the first step in fibrillation is a slow homogenous reaction and the second step is a fast autocatalytic heterogenous reaction.
This model is described in the article:
Conformational transitions and fibrillation mechanism of human calcitonin as studied by high-resolution solid-state 13C NMR.
Kamihira M, Naito A, Tuzi S, Nosaka AY, Saitô H.
Protein Sci. 2000 May; 9(5): 867-877
Abstract:
Conformational transitions of human calcitonin (hCT) during fibril formation in the acidic and neutral conditions were investigated by high-resolution solid-state 13C NMR spectroscopy. In aqueous acetic acid solution (pH 3.3), a local alpha-helical form is present around Gly10 whereas a random coil form is dominant as viewed from Phe22, Ala26, and Ala31 in the monomer form on the basis of the 13C chemical shifts. On the other hand, a local beta-sheet form as viewed from Gly10 and Phe22, and both beta-sheet and random coil as viewed from Ala26 and Ala31 were detected in the fibril at pH 3.3. The results indicate that conformational transitions from alpha-helix to beta-sheet, and from random coil to beta-sheet forms occurred in the central and C-terminus regions, respectively, during the fibril formation. The increased 13C resonance intensities of fibrils after a certain delay time suggests that the fibrillation can be explained by a two-step reaction mechanism in which the first step is a homogeneous association to form a nucleus, and the second step is an autocatalytic heterogeneous fibrillation. In contrast to the fibril at pH 3.3, the fibril at pH 7.5 formed a local beta-sheet conformation at the central region and exhibited a random coil at the C-terminus region. Not only a hydrophobic interaction among the amphiphilic alpha-helices, but also an electrostatic interaction between charged side chains can play an important role for the fibril formation at pH 7.5 and 3.3 acting as electrostatically favorable and unfavorable interactions, respectively. These results suggest that hCT fibrils are formed by stacking antiparallel beta-sheets at pH 7.5 and a mixture of antiparallel and parallel beta-sheets at pH 3.3.